Organism: Arabidopsis thaliana
Source: PlantGSEA

Genes (348):
AAC1, AAE3, AAT1, ABCC3, ABCD1, ABCF1, ABCG11, ACA10, ACX1, ADC2, AGD5, AGL18, AGP12, AGP15, AGP2, AIR12, AIR3, ALDH2B7, ALDH3I1, AO, AR781, ARCK1, AST91, AT1G06640, AT1G06650,
AT1G07920, AT1G07930, AT1G09310, AT1G28350, AT1G30630, AT1G36580, AT1G49740, AT1G54050, AT1G59740, AT1G62870, AT1G68570, AT1G72900, AT1G72910, AT1G76520, AT1G77840, AT2G01640, AT2G04570, AT2G16630, AT2G21390, AT2G23120, AT2G27310, AT2G28140, AT2G29430, AT2G29500, AT2G32240,
AT2G34250, AT2G34810, AT2G36410, AT2G36580, AT2G36630, AT2G37110, AT2G37700, AT2G38240, AT2G38250, AT2G39210, AT2G41470, AT2G43120, AT2G44430, AT3G03990, AT3G09440, AT3G13150, AT3G13230, AT3G13310, AT3G13910, AT3G13940, AT3G14060, AT3G15810, AT3G18600, AT3G18720, AT3G21290,
AT3G21540, AT3G22600, AT3G22660, AT3G22845, AT3G46890, AT3G52470, AT3G53870, AT3G55430, AT3G57010, AT3G59630, AT3G62870, AT3G63210, AT4G01870, AT4G02030, AT4G11590, AT4G13440, AT4G13580, AT4G15000, AT4G15450, AT4G15610, AT4G16500, AT4G19220, AT4G20830, AT4G20840, AT4G20860,
AT4G20970, AT4G21570, AT4G22470, AT4G22640, AT4G23470, AT4G24160, AT4G24380, AT4G25670, AT4G26910, AT4G28840, AT4G31860, AT4G32460, AT4G33540, AT4G34480, AT4G39270, AT4G39670, AT5G02050, AT5G03700, AT5G04310, AT5G08180, AT5G09270, AT5G09510, AT5G09840, AT5G10410, AT5G10630,
AT5G10820, AT5G11240, AT5G11970, AT5G14700, AT5G15750, AT5G16010, AT5G17000, AT5G17380, AT5G18400, AT5G20000, AT5G20160, AT5G24080, AT5G24570, AT5G27700, AT5G28830, AT5G35735, AT5G40710, AT5G41800, AT5G42050, AT5G42150, AT5G45950, AT5G46430, AT5G46710, AT5G47730, AT5G47930,
AT5G51220, AT5G51830, AT5G52020, AT5G52050, AT5G53330, AT5G53590, AT5G54970, AT5G55050, AT5G56350, AT5G57510, AT5G59080, AT5G59850, AT5G61570, AT5G64230, AT5G65660, AT5G65760, AT5G66790, AT5G67540, ATBFRUCT1, ATCS, ATERDJ3B, ATG2, ATMDAR2, ATMS1, BAM1,
BCAT-1, BGLU10, BI1, BIP2, BSMT1, BTI1, CAD5, CAM2, CDC48, CEF, CER10, ckl4, CML37, CNGC12, CNX1, CSLD2, CSLD3, CYP72A11, CYP72A14, CYP81D8, CYP94C1, CYP98A8, CYTC-1, DIC3, DOGT1,
EDA35, EDA9, emb2184, EMB3123, ENT4, EP3, ERD1, ESP, EXT3, FBA8, Fes1A, Fh5, FIB1, FZF, GAE6, GAPC2, GGP1, GPDHC1, GPX6, GR1, GSTF10, GSTF7, GSTF8, GSTU19, GSTU24,
GSTU25, GSTU5, HA2, HCT, HD2B, HIS1-3, HMGB2, HOG1, HSC70-1, HSF4, HSP60, HSP70T-2, HSP81-2, HSP81-3, Hsp81.4, HVA22E, ICL, IDH1, iPGAM1, IQD22, J2, JAR1, JAZ1, KIN2, LBD11,
LEA14, LOS1, LP1, LTI78, LTP3, LTP4, LTP5, MFP2, mSFC1, MSRB8, MSS1, MT1A, MT2A, mtHsc70-1, MTPB1, MYB2, NAC019, NAC082, NAC102, NEK5, NFD3, NHL3, NIA2, NLP7, NRT1.7,
NRT2.7, NSN1, NUC-L1, NUDX14, NYE1, ORG1, PAB2, PAL1, PAL2, PBB2, PCL1, PIA1, PLIM2b, PMH1, PMT5, PMZ, POP2, PRA1.B4, PUR4, PYD1, RAB1C, RAP2.6, RD2, RD28, RFNR1,
RGP1, RGP2, RID2, RLP30, RNS1, RPL27AB, RPS10B, RPT2a, SAG24, SAMDC, SCL3, SEC8, SERAT2;1, SERAT2;2, SIRANBP, SLAH3, SOBIR1, SOT12, SR45a, SRC2, SS2, ST2A, STZ, SUS1, SUT2,
SVB, TCH3, TET8, TI1, TIL, TUA2, UBP1, UBQ10, UCP5, UGT74D1, UGT74E2, UGT75B1, UGT76B1, URH1, UTR3, VPS45, VSP1, VSP2, WIN1, WR3, WRKY60, ZAT6, ZF2

Set: DELESSERT_C24WP_UP
Induced in C24 WP (TableS5 PubmedID:16115070)
Collection: Literature
